A biochemical reaction

[Equation]
20alpha-Hydroxycholesterol + Oxygen + 2 Reduced adrenal ferredoxin + 2 H+ <=> 20alpha,22beta-Dihydroxycholesterol + H2O + 2 Oxidized adrenal ferredoxin

[Compounds]
  H2O (C00001, H2O)
  Oxygen (C00007, O2)
  H+ (C00080, H)
  Reduced adrenal ferredoxin (C00662)
  Oxidized adrenal ferredoxin (C00667)
  20alpha-Hydroxycholesterol (C05500, C27H46O2)
  20alpha,22beta-Dihydroxycholesterol (C05501, C27H46O3)

[Substrate-product pairs]
  20alpha-Hydroxycholesterol / 20alpha,22beta-Dihydroxycholesterol (RC01223)

[Pathways]
  Steroid hormone biosynthesis (map00140)
  Metabolic pathways (map01100)

[Modules]
  Steroid hormone biosynthesis, cholesterol => pregnenolone => progesterone (M00107)

The reaction described above: 20alpha-hydroxycholesterol:oxygen oxidoreductase (side-chain-cleaving)
KEGG reaction R04854

[Enzymes]
  cholesterol monooxygenase (side-chain-cleaving) (EC 1.14.15.6)

[Orthologs]
  cholesterol monooxygenase (side-chain-cleaving) (CYP11A, K00498): human CYP11A1

[Comment]
  second step of R02724 (R01454+R04854+R03933)
